Reaction: 2-methylpropane-1,2-diol (MNXM162422) + NADP(+) (MNXM5) + H2O (WATER) = H(+) (MNXM1) + tert-butanol (MNXM22008) + O2 (MNXM735438) + NADPH (MNXM738702)
Mass and charge balanced.
Compounds:
- 2-methylpropane-1,2-diol (MNXM162422; chebi:131845), C4H10O2, charge 0, SMILES CC(C)(O)CO
- NADP(+) (MNXM5; chebi:58349), C21H25N7O17P3, charge -3, SMILES NC(=O)C1=CC=C[N+]([C@@H]2O[C@H](COP(=O)([O-])OP(=O)([O-])OC[C@H]3O[C@@H](N4C=NC5=C4N=CN=C5N)[C@H](OP(=O)([O-])[O-])[C@@H]3O)[C@@H](O)[C@H]2O)=C1
- H2O (WATER; mnx:WATER), H2O, charge 0, SMILES [H]O[H]
- H(+) (MNXM1; mnx:PROTON), H, charge 1, SMILES [H+]
- tert-butanol (MNXM22008; chebi:45895), C4H10O, charge 0, SMILES CC(C)(C)O
- O2 (MNXM735438; chebi:15379), O2, charge 0, SMILES O=O
- NADPH (MNXM738702; chebi:57783), C21H26N7O17P3, charge -4, SMILES NC(=O)C1=CN([C@@H]2O[C@H](COP(=O)([O-])OP(=O)([O-])OC[C@H]3O[C@@H](N4C=NC5=C4N=CN=C5N)[C@H](OP(=O)([O-])[O-])[C@@H]3O)[C@@H](O)[C@H]2O)C=CC1

The same reaction in each source database:
- KEGG: tert-Butyl alcohol + NADPH + H+ + Oxygen <=> 2-Methylpropane-1,2-diol + NADP+ + H2O
- MetaCyc: tert-butyl alcohol + dioxygen + NADPH + H+ => 2-methylpropane-1,2-diol + NADP+ + H2O
- Rhea: tert-butanol + NADPH + O2 + H(+) = 2-methylpropane-1,2-diol + NADP(+) + H2O
- ModelSEED: NADPH + O2 + H+ + 2-methyl-2-propanol = H2O + NADP + 2-methyl-1,2-propanediol

Names: tert-butyl alcohol,NADPH:oxygen oxidoreductase; tert-butanol monooxygenase
EC numbers: 1.14.13.229 (tert-butanol monooxygenase)
Source identifiers: KEGG R11447, MetaCyc RXN-17610, Rhea 50012, ModelSEED rxn41062
MetaNetX MNXR114742
